A tailoring enzyme of natural product biosynthesis.

Organism: Streptomyces mozunensis
Cluster: phosphoramidon (MIBiG BGC0002573)
Cofactors: Mg
Auxiliary enzymes: TalD (ATP grasp enzyme (gatekeeping))
Involved in phosphoramidon/talopeptin biosynthesis

Reaction 1: phosphorylation.  Install an N-terminal phosphoramidate on peptidic substrate
  CC(C)C[C@H](N)C(=O)N[C@@H](Cc1c[nH]c2ccccc12)C(=O)O => CC(C)C[C@H](NP(=O)(O)O)C(=O)N[C@@H](Cc1c[nH]c2ccccc12)C(=O)O (Phosphorylation of a L-W dideptide) [intermediate]
  reaction SMARTS: [#6:1]-[#6:2](-[#6:4]-[#6@@:5](-[#6:7](-[#7:9]\[#6@:10](-[#6:21](-[#8:23])=[#8:22])-[#6:11]-[#6:12]1:[#6:20]2:[#6:15](:[#6:16]:[#6:17]:[#6:18]:[#6:19]:2):[#7:14]:[#6:13]:1)=[#8:8])/[#7:6])-[#6:3]>>[#6:3]-[#6:2](-[#6:4]-[#6@@:5](-[#6:7](-[#7:9]\[#6@:10](-[#6:21](-[#8:23])=[#8:22])-[#6:11]-[#6:12]1:[#6:20]2:[#6:15](:[#6:16]:[#6:17]:[#6:18]:[#6:19]:2):[#7:14]:[#6:13]:1)=[#8:8])/[#7:6]-[#15](=[#8])(-[#8])-[#8])-[#6:1]
  evidence: Heterologous expression, In vitro assay, Knock-out studies; doi:10.1039/C9SC00641A

References: doi:10.1039/C9SC00641A

The enzyme is TalE, Kinase (MITE MITE0000213; uniprot A0A4P8VQ75, genpept QCR99099.1).